Curated chemical-gene interactions, Comparative Toxicogenomics Database
Organism: Homo sapiens

The compound results in decreased expression of mRNA:
- BGLAP, COL1A1, TNFSF11 (PMID 19675304)
- CDK4 (PMID 16010434)

The compound results in increased cleavage of protein:
- CASP3, CASP7, PARP1 (PMID 29432837)

The compound results in decreased expression of protein:
- BIRC5, HSPA5 (PMID 29432837)

The compound results in increased expression of mRNA:
- CDKN2A, RB1 (PMID 16010434)

The compound results in increased expression of protein:
- CDKN1A (PMID 29432837)

The compound results in increased phosphorylation of protein:
- H2AX (PMID 29432837)

The compound results in decreased susceptibility to protein:
- IL1B (PMID 20460758)

The compound results in increased activity of protein:
- NR1I2 (PMID 22023334)

The compound results in decreased phosphorylation of protein:
- RXRA (PMID 17270033)

Interactions in context:
- the compound inhibits the reaction [IL1B protein results in decreased expression of BGLAP protein modified form] (PMID 20460758)
- Acetylcysteine inhibits the reaction [[the compound co-treated with Arsenic Trioxide] results in increased expression of CASP3] (PMID 24273890)
- [the compound co-treated with Arsenic Trioxide] results in increased expression of CASP3 (PMID 24273890)
- Warfarin inhibits the reaction [the compound results in decreased susceptibility to IL1B protein] (PMID 20460758)
- PROX1 protein inhibits the reaction [the compound results in increased activity of NR1I2 protein] (PMID 22023334)
- [the compound co-treated with 3,7,11,15-tetramethyl-2,4,6,10,14-hexadecapentaenoic acid] results in decreased phosphorylation of RXRA protein (PMID 17270033)

Effects on cell and tissue processes:
- Acetylcysteine inhibits the reaction [Arsenic Trioxide promotes the reaction [the compound results in increased apoptotic process]], in HL-60 Cells (PMID 24273890)
- Acetylcysteine inhibits the reaction [the compound promotes the reaction [Arsenic Trioxide results in increased apoptotic process]], in HL-60 Cells (PMID 24273890)
- Arsenic Trioxide promotes the reaction [the compound results in increased apoptotic process], in HL-60 Cells (PMID 24273890)
- the compound promotes the reaction [Arsenic Trioxide results in increased apoptotic process], in U937 Cells (PMID 11304686)
- the compound promotes the reaction [Arsenic Trioxide results in increased apoptotic process], in HL-60 Cells (PMID 24273890)
- the compound results in increased apoptotic process, in HL-60 Cells (PMID 24273890)
- the compound results in increased apoptotic process, in Prostate, Cell Line, Tumor (PMID 29432837)
- the compound results in decreased cell migration, in Prostate, Cell Line, Tumor (PMID 29432837)
- Arsenic Trioxide promotes the reaction [the compound results in decreased cell population proliferation], in HL-60 Cells (PMID 24273890)
- [Sorafenib co-treated with the compound] results in decreased cell population proliferation, in Pancreas, Cell Line, Tumor (PMID 20301194)
- the compound promotes the reaction [Arsenic Trioxide results in decreased cell population proliferation], in HL-60 Cells (PMID 24273890)
- the compound results in decreased cell population proliferation, in HL-60 Cells (PMID 24273890)
- the compound results in decreased cell population proliferation, in Prostate, Cell Line, Tumor (PMID 29432837)
- the compound results in increased cellular senescence, in Prostate, Cell Line, Tumor (PMID 29432837)
- the compound analog results in increased positive regulation of cell death, in Mouth, Cell Line, Tumor (PMID 11205263)
- [the compound co-treated with Arsenic Trioxide] results in increased reactive oxygen species biosynthetic process, in HL-60 Cells (PMID 24273890)
- the compound results in increased reactive oxygen species biosynthetic process, in Prostate, Cell Line, Tumor (PMID 29432837)

Compound: Vitamin K 2 (MeSH D024482)
